beta-Naphthoflavone
Blarina brevicauda, Comparative Toxicogenomics Database, MeSH D019324

Beta-Naphthoflavone results in increased activity of protein:
- CYP1A (PMID 15352474)
